Automatic matches of the figure's words to Homo sapiens gene names (unchecked): DROSHA, RAN, AGO2, MT4
Automatic matches of the figure's words to Mus musculus gene names (unchecked): Drosha, Ran, Ago2, Mt4

Caption: A schematic presentation of the miRNAs biogenetic mechanism. This pathway starts with the DNA transcription of microRNAs coding genes by RNA polymerase II which results in the formation of primary miRNA (pri-miRNA). The latter is cleaved by ribonuclease complex Drosha (ribonuclease III)-DiGeorge Syndrome Critical Region 8 (DGR8), resulting in the formation of premicroRNA. The pre-miRNA is transferred into the cytoplasm via Ran-GTP6 and Exportin 5 and then is cleaved by the Dicer (RNase III endonuclease)–TRBP complex. By this cleavage mature miRNA (duplex miRNA) is formed, which is double-stranded. Then, the latter is unwound with one of the strands being degraded and the other being integrated to the Argonaut protein. Then, miRNA interacts with the targeted mRNA sequence(s), which either has a repressed translation or it could be silenced or degraded. This figure was created with BioRender.com (accessed on 14 October 2022 NN24I0DSFL agreement number).
Paper: The Emerging Role of MicroRNAs and Autophagy Mechanism in Pancreatic Cancer Progression: Future Therapeutic Approaches. Evangelos Koustas, et al. Genes (Basel). 2022 Oct;13(10):1868. PMC9602304, F1
Pathway figure: Emerging Role of MicroRNAs and Autophagy Mechanism in Pancreatic Cancer Progression: Future Therapeutic Approaches
